Dichlorodiphenyldichloroethane
Chrysemys picta, Comparative Toxicogenomics Database, MeSH D003632

Interactions in context:
- Dichlorodiphenyldichloroethane inhibits the reaction [[6-fluorotestosterone co-treated with Norgestrel] binds to and results in increased activity of AR protein] (PMID 33049310)
- Dichlorodiphenyldichloroethane binds to and results in increased activity of ESR1 protein (PMID 33049310)
